Organism: Saccharomyces cerevisiae S288C
Location: Endoplasmic reticulum membrane; Multi-pass membrane protein (Potential)
General function: Involved in GPI-anchor transamidase activity
Specific function: Component of the GPI transamidase complex. Involved in transfer of GPI to proteins

Protein: GPI transamidase component GPI17 (GPI17, YDR434W, UniProt Q04080)